Pathway: S-adenosyl-L-methionine biosynthesis
Organism: Streptococcus pneumoniae (strain Hungary19A-6)

Class: Amino-acid biosynthesis

Sub-pathway: S-adenosyl-L-methionine from L-methionine
Step 1 of 1: S-adenosylmethionine synthase, gene metK (SPH_0862), UniProt B1IAT8, EC 2.5.1.6
  L-methionine + ATP + H2O = S-adenosyl-L-methionine + phosphate + diphosphate [RHEA:21080]
  Cofactors: Mg(2+), K(+)
  Location: Cytoplasm
  Function: Catalyzes the formation of S-adenosylmethionine (AdoMet) from methionine and ATP. The overall synthetic reaction is composed of two sequential steps, AdoMet formation and the subsequent tripolyphosphate hydrolysis which occurs prior to release of AdoMet from the enzyme.
  Evidence for the pathway: by sequence model
